Pathway figure: mTORC2/Akt pathway
Paper: Morphoproteomics and biomedical analytics confirm the mTORC2/Akt pathway as a resistance signature and activated ERK and STAT3 as concomitant prosurvival/antiapoptotic pathways in metastatic renal cell carcinoma (RCC) progressing on rapalogs: Pathogenesis and therapeutic options. Robert E. Brown, et al. Oncotarget. 2016 Jul 5;7(27):41612-41621. PMC5173082, Figure 4
Text mining of the figure suggests these Homo sapiens genes: IGF1R, HIF1A, STAT3, IRS1, POU6F1, EZH2

Caption: Gold symbols indicate phosphoproteins whose weighted scores were input into Ingenuity Pathway Analysis to generate the most likely downstream interactions. Inhibition of MTORC1 activity via temsirolimus or everolimus interaction with the p70S6k subunit releases the brake on MTORC2. Subsequent signaling through pAkt and pERK is predicted to stimulate molecules associated with hypoxia (HIF1α, EZH2) and insulin growth receptors (IGFR, IGF1), via interaction through STAT3. Possible expression of transcription factor POUF6, as well as potential interactions with micro RNA (miR)101 and the micro RNA precursor mir-26 is associated with increased EZH2 expression. Green lines indicate binding or phosphorylation that leads to activation of the downstream protein and red lines indicate phospho-inhibition. Targets of proposed therapies using metformin (pink) and vorinostat (blue) are indicated by dashed or dotted lines. The dotted lines indicate activation, and dashed lines indicate inhibition.
